thiamine diphosphate biosynthesis I (E. coli) (MetaCyc pathway; reactions matched in BKMS-react)

1. 4-amino-2-methyl-5-(diphosphomethyl)pyrimidine + 2-[(2R,5Z)-2-carboxy-4-methylthiazol-5(2H)-ylidene]ethyl phosphate = diphosphate + thiamine phosphate + CO2
   enzyme: thiamine phosphate synthase (EC 2.5.1.3) [Saccharomyces cerevisiae S288C THI6; Escherichia coli K-12 thiE; Arabidopsis thaliana TH1; Bacillus subtilis subsp. subtilis str. 168 thiE]
   note: Studies with the enzyme from Bacillus subtilis suggested that the preferred substrate for the enzyme in vivo is |FRAME: CPD-13576| |CITS: [21534620]|. However, the enzyme also accepts |FRAME:THZ-P| with similar efficiency.; natural substrates
   ids: MetaCyc RXN-12611; BRENDA BR47665
2. ATP + thiamine phosphate = ADP + thiamine diphosphate
   enzyme: thymidine kinase (EC 2.7.1.21) [Homo sapiens TK1, TK2; Mus musculus Tk1, Tk2; Escherichia coli K-12 tdk; Arabidopsis thaliana TK1A, TK1B; Bacillus subtilis subsp. subtilis str. 168 tdk]; T2-induced deoxynucleotide kinase (EC 2.7.4.12); (deoxy)nucleoside-phosphate kinase (EC 2.7.4.13); thiamine-phosphate kinase (EC 2.7.4.16) [Escherichia coli K-12 thiL; Bacillus subtilis subsp. subtilis str. 168 thiL]; adenylate kinase (EC 2.7.4.3) [Homo sapiens AK1, AK2, AK5, AK6, AK7, AK8; Mus musculus Ak1, Ak2, Ak5, Ak6, Ak7, Ak8; Saccharomyces cerevisiae S288C ADK1, FAP7; Escherichia coli K-12 adk; Arabidopsis thaliana ADK, At5g47840, ADK2, ADK1, At5g35170, At2g39270, AAK6, At3g01820; Bacillus subtilis subsp. subtilis str. 168 adk]; nucleoside-phosphate kinase (EC 2.7.4.4) [Homo sapiens AK1, AK4, AK9; Mus musculus Ak1, Ak4, Ak9]; guanylate kinase (EC 2.7.4.8) [Homo sapiens GUK1; Mus musculus Guk1; Saccharomyces cerevisiae S288C GUK1; Escherichia coli K-12 gmk; Arabidopsis thaliana GK-1, GK-2, GK3; Bacillus subtilis subsp. subtilis str. 168 gmk]; dTMP kinase (EC 2.7.4.9) [Homo sapiens DTYMK; Mus musculus Dtymk; Saccharomyces cerevisiae S288C CDC8; Escherichia coli K-12 tmk; Arabidopsis thaliana ZEU1; Bacillus subtilis subsp. subtilis str. 168 tmk]
   note: natural substrates
   ids: KEGG R00617,R02094; MetaCyc DTMPKI-RXN,THI-P-KIN-RXN; SABIO-RK 1007,14622,91; BRENDA BR47844,BR48076
Gene names in square brackets are Swiss-Prot proteins with that EC number.